MNXR144726: isohexadecanoyl-lipoteichoic acid synthesis (n=24), linked, glucose substituted

Reaction: 24 UDP (MNXM1102128) + Isohexadecanoyllipoteichoic acid (n=24), linked, glucose substituted (MNXM8764) = 24 UDP-alpha-D-glucose (MNXM1364019) + Isohexadecanoyllipoteichoic acid (n=24), linked, unsubstituted (MNXM5793)
Not balanced or not checked.
EC numbers: 2.4.1.52 (poly(glycerol-phosphate) alpha-glucosyltransferase)

The same reaction in each source database:
- ModelSEED rxn10306 (isohexadecanoyl-lipoteichoic acid synthesis (n=24), linked, glucose substituted): 24 UDP-glucose + Isohexadecanoyllipoteichoic acid (n=24), linked, unsubstituted = 24 UDP + Isohexadecanoyllipoteichoic acid (n=24), linked, glucose substituted
